EC 1.14.19.B6: tryptophan 6-halogenase (BRENDA)
Reaction: D-tryptophan + FADH2 + Cl- + O2 + H+ = 6-chloro-D-tryptophan + FAD + 2 H2O
Class: Oxidoreductases > Acting on paired donors, with incorporation or reduction of molecular oxygen > With oxidation of a pair of donors resulting in the reduction of O2 to two molecules of water
Synonyms: sttH